Irs1-Grb2-Ptpn1 complex
Organism: Rattus norvegicus
Source: CORUM 5.0

Subunits:
1. Grb2
2. Irs1
3. Ptpn1